Protein: JUNB (JunB proto-oncogene, AP-1 transcription factor subunit)
Species: Homo sapiens
Database: PhosphoSitePlus regulatory sites
Protein type: Motility/polarity/chemotaxis; Oncoprotein; Transcription factor
UniProt: P17275

Modified sites with a known effect (9):
- S79 phosphorylation: QGSDTGAsLKLASSE | domain Jun | function: activity, induced | process: transcription, altered | protein binding: p300 (induced) | PMID 15308641
- T102 phosphorylation: SNGVITTtPTPPGQY | domain Jun | function: activity, induced; molecular association, regulation | process: transcription, altered | other binding: DNA (induced) | note: Phosphorylation of JunB increases cooperative binding with c-Maf to DNA. | PMID 9889198
- T104 phosphorylation: GVITTTPtPPGQYFY | domain Jun | function: activity, induced; molecular association, regulation | process: transcription, altered | other binding: DNA (induced) | note: Phosphorylation of JunB increases cooperative binding with c-Maf to DNA. | PMID 9889198
- Y173 phosphorylation: PAGPGGVyAGPEPPP | domain Jun | process: transcription, induced | note: p21 promoter activity upon Adriamycin stimulation | PMID 26217035
- Y182 phosphorylation: GPEPPPVyTNLSSYS | domain Jun | process: transcription, induced | note: p21 promoter activity upon Adriamycin stimulation | PMID 26217035
- Y188 phosphorylation: VYTNLSSySPASASS | domain Jun | process: transcription, induced | note: p21 promoter activity upon Adriamycin stimulation | PMID 26217035
- S251 phosphorylation: QTVPEARsRDATPPV | domain Jun | function: protein degradation | protein binding: FBXW7 (induced) | note: mitosis progression and chromatid cohesion | PMID 22710716
- T255 phosphorylation: EARSRDAtPPVSPIN | domain Jun | function: protein degradation | protein binding: FBXW7 (induced) | note: mitosis progression and chromatid cohesion | PMID 22710716
- S259 phosphorylation: RDATPPVsPINMEDQ | function: protein degradation | protein binding: FBXW7 (induced) | note: mitosis progression and chromatid cohesion | PMID 22710716
